Pathway figure: Mitochondrial damage causes inflammation via cGAS-STING signaling in ketamine-induced cystitis
Paper: Mitochondrial damage causes inflammation via cGAS-STING signaling in ketamine-induced cystitis. Jinji Chen, et al. Inflamm Res. 2025 Jan 7;74(1). PMC11703929, F1
Candidate Homo sapiens genes, from OCR of the figure and alias matching: TBK1, CGAS, IRF3

Caption: KET disrupts mitochondrial function in SV-HUC-1 cells, leading to the release of mtDNA into the cytoplasm and activation of the cGAS-STING signaling pathway, thereby promoting the progression of KC
